EC 1.14.13.182: 2-heptyl-3-hydroxy-4(1H)-quinolone synthase (BRENDA)
Synonyms: 2-heptyl-3,4-dihydroxyquinoline synthase, PqsH
BRENDA pathways: tryptophan metabolism
MetaCyc pathways: 2-heptyl-3-hydroxy-4(1H)-quinolone biosynthesis

Protein in Pseudomonas aeruginosa: studied in [Choi 2011]; pqsH (Q9I0Q0) [Schertzer 2010, Ritzmann 2021, Li 2020]
Natural substrates and products in Pseudomonas aeruginosa: 2-heptyl-4(1H)-quinolone + NADH + H+ + O2 -> 2-heptyl-3-hydroxy-4(1H)-quinolone + NAD+ + H2O (PqsH catalyzes the terminal step in biosynthesis of the Pseudomonas quinolone signal molecule 2-heptyl-3-hydroxy-4(1H)-quinolone. Under anaerobic conditions 2-heptyl-3-hydroxy-4(1H)-quinolone is not produced. The enzyme is a biochemical regulator of Pseudomonas quinolone signal controlled social behaviors in Pseudomonas aeruginosa) [Schertzer 2010]
Substrates and products in Pseudomonas aeruginosa: 2-heptyl-4(1H)-quinolone + NADH + H+ + O2 -> 2-heptyl-3-hydroxy-4(1H)-quinolone + NAD+ + H2O (the alkyl side chain of 2-heptyl-4-quinolone is critical for PqsH activity with the highest activity observed for alkyl chain lengths of 7 and 9 carbons) [Schertzer 2010]; 2-heptyl-4(1H)-quinolone + NADPH + H+ + O2 -> 2-heptyl-3-hydroxy-4(1H)-quinolone + NADP+ + H2O (kcat/KM for NADH is 20fold higher than kcat/Km for NADPH) [Schertzer 2010]; 2-nonyl-4(1H)-quinolone + NADH + H+ + O2 -> 3-hydroxy-2-nonyl-4(1H)-quinolone + NAD+ + H2O (the alkyl side chain of 2-heptyl-4-quinolone is critical for PqsH activity with the highest activity observed for alkyl chain lengths of 7 and 9 carbons) [Schertzer 2010]; 2-pentyl-4(1H)-quinolone + NADH + H+ + O2 -> 3-hydroxy-2-pentyl-4(1H)-quinolone + NAD+ + H2O (the alkyl side chain of 2-heptyl-4-quinolone is critical for PqsH activity with the highest activity observed for alkyl chain lengths of 7 and 9 carbons) [Schertzer 2010]; 2-propyl-4(1H)-quinolone + NADH + H+ + O2 -> 3-hydroxy-2-propyl-4(1H)-quinolone + NAD+ + H2O (the alkyl side chain of 2-heptyl-4-quinolone is critical for PqsH activity with the highest activity observed for alkyl chain lengths of 7 and 9 carbons) [Schertzer 2010]; 2-heptyl-1-hydroxyquinolin-4(1H)-one one + NADH + H+ + O2 -> 2-heptyl-1,3-dihydroxy-4(1H)-quinolone + NAD+ + H2O [Ritzmann 2021]; 2-heptylquinolin-4(1H)-one + NADH + H+ + O2 -> 2-heptyl-3-hydroxy-4(1H)-quinolone + NAD+ + H2O (2-heptylquinolin-4(1H)-one and 2-nonylquinolin-4(1H)-one, preferred substrates) [Ritzmann 2021]; 2-nonylquinolin-4(1H)-one + NADH + H+ + O2 -> 3-hydroxy-2-nonyl-4(1H)-quinolone + NAD+ + H2O (2-heptylquinolin-4(1H)-one and 2-nonylquinolin-4(1H)-one, preferred substrates) [Ritzmann 2021]; 2-pentylquinolin-4(1H)-one + NADH + H+ + O2 -> 3-hydroxy-2-pentyl-4(1H)-quinolone + NAD+ + H2O [Ritzmann 2021]
Cofactors in Pseudomonas aeruginosa: NADH (kcat/KM for NADH is 20fold higher than kcat/Km for NADPH) [Schertzer 2010]; NADPH (kcat/KM for NADH is 20fold higher than kcat/Km for NADPH) [Schertzer 2010]; riboflavin (flavin-dependent monooxygenase, riboflavin is included in the assay) [Schertzer 2010]
KM in Pseudomonas aeruginosa: 0.00011 mM for 2-heptyl-4(1H)-quinolone (pH 8.0, 25°C) [Schertzer 2010]; 0.00013 mM for 2-nonyl-4(1H)-quinolone (pH 8.0, 25°C) [Schertzer 2010]; 0.00052 mM for O2 (pH 8.0, 25°C, cosubstrate: 2-heptyl-4(1H)-quinolone) [Schertzer 2010]; 0.0016 mM for 2-pentyl-4(1H)-quinolone (pH 8.0, 25°C) [Schertzer 2010]; 0.014 mM for 2-propyl-4(1H)-quinolone (pH 8.0, 25°C) [Schertzer 2010]; 0.032 mM for NADH (pH 8.0, 25°C, cosubstrate: 2-heptyl-4(1H)-quinolone) [Schertzer 2010]; 0.74 mM for NADPH (pH 8.0, 25°C, cosubstrate: 2-heptyl-4(1H)-quinolone) [Schertzer 2010]
kcat in Pseudomonas aeruginosa: 1.2 s-1 for O2 (pH 8.0, 25°C, cosubstrate: 2-heptyl-4(1H)-quinolone) [Schertzer 2010]; 2.3 s-1 for 2-propyl-4(1H)-quinolone (pH 8.0, 25°C) [Schertzer 2010]; 2.5 s-1 for 2-nonyl-4(1H)-quinolone (pH 8.0, 25°C) [Schertzer 2010]; 2.7 s-1 for 2-heptyl-4(1H)-quinolone (pH 8.0, 25°C) [Schertzer 2010]; 3 s-1 for 2-pentyl-4(1H)-quinolone (pH 8.0, 25°C) [Schertzer 2010]; 3.2 s-1 for NADH (pH 8.0, 25°C, cosubstrate: 2-heptyl-4(1H)-quinolone) [Schertzer 2010]; 3.8 s-1 for NADPH (pH 8.0, 25°C, cosubstrate: 2-heptyl-4(1H)-quinolone) [Schertzer 2010]
kcat/KM in Pseudomonas aeruginosa: 5.1 mM-1 s-1 for NADPH (pH 8.0, 25°C, cosubstrate: 2-heptyl-4(1H)-quinolone) [Schertzer 2010]; 17 mM-1 s-1 for 2-propyl-4(1H)-quinolone (pH 8.0, 25°C) [Schertzer 2010]; 100 mM-1 s-1 for NADH (pH 8.0, 25°C, cosubstrate: 2-heptyl-4(1H)-quinolone) [Schertzer 2010]; 190 mM-1 s-1 for 2-pentyl-4(1H)-quinolone (pH 8.0, 25°C) [Schertzer 2010]; 1900 mM-1 s-1 for 2-nonyl-4(1H)-quinolone (pH 8.0, 25°C) [Schertzer 2010]; 2308 mM-1 s-1 for O2 (pH 8.0, 25°C, cosubstrate: 2-heptyl-4(1H)-quinolone) [Schertzer 2010]; 2455 mM-1 s-1 for 2-heptyl-4(1H)-quinolone (pH 8.0, 25°C) [Schertzer 2010]
Function in Pseudomonas aeruginosa: physiological function (PqsH catalyzes the terminal step in biosynthesis of the Pseudomonas quinolone signal molecule 2-heptyl-3,4-dihydroxyquinoline. Under anaerobic conditions 2-heptyl-3-hydroxy-4(1H)-quinolone is not produced. The enzyme is a biochemical regulator of Pseudomonas Quinolone Signal controlled social behaviors in Pseudomonas aeruginosa) [Schertzer 2010]
Expression in Pseudomonas aeruginosa: expression is influenced by the las/rhl systems. Pseudomonas quinolone signal synthesis might be regulated by the balance between the expression of the pqsA-D/phnAB, pqsH, antABC, and catBCA gene loci [Choi 2011]; down-regulated (farnesol suppresses the transcription and protein expression. Farnesol inhibits the expression of PQS signal synthase coding genes (pqsABCDE and pqsH) in the PQS system, but does not inhibit the expression of the PQS signal receptor coding gene pqsR) [Li 2020]
Subunits in Pseudomonas aeruginosa: x * 86000, SDS-PAGE [Schertzer 2010]
Molecular weight in Pseudomonas aeruginosa: 86000 Da (x * 86000, SDS-PAGE) [Schertzer 2010]
pH optimum in Pseudomonas aeruginosa: 8 (assay at) [Schertzer 2010]
Temperature optimum in Pseudomonas aeruginosa: 25 °C (assay at) [Schertzer 2010]
Storage in Pseudomonas aeruginosa: -80°C, purified fusion protein can be stored for one week without loss of enzymatic activity [Schertzer 2010]
Cloning in Pseudomonas aeruginosa: overexpression of recombinant enzyme in Escherichia coli both with and without a N-terminal fusion with the maltose binding protein [Schertzer 2010]; expression in Escherichia coli [Ritzmann 2021]
Names used in Pseudomonas aeruginosa: PqsH [Choi 2011, Schertzer 2010, Ritzmann 2021]; 2-heptyl-3,4-dihydroxyquinoline synthase [Schertzer 2010]

Protein in Microbulbifer sp. HZ11: studied in [Ritzmann 2021]
Substrates and products in Microbulbifer sp. HZ11: 2-heptyl-1-hydroxyquinolin-4(1H)-one one + NADH + H+ + O2 -> 2-heptyl-1,3-dihydroxy-4(1H)-quinolone + NAD+ + H2O [Ritzmann 2021]; 2-heptylquinolin-4(1H)-one + NADH + H+ + O2 -> 2-heptyl-3-hydroxy-4(1H)-quinolone + NAD+ + H2O (2-heptylquinolin-4(1H)-one and 2-nonylquinolin-4(1H)-one, preferred substrates) [Ritzmann 2021]; 2-nonylquinolin-4(1H)-one + NADH + H+ + O2 -> 3-hydroxy-2-nonyl-4(1H)-quinolone + NAD+ + H2O (2-heptylquinolin-4(1H)-one and 2-nonylquinolin-4(1H)-one, preferred substrates) [Ritzmann 2021]; 2-pentylquinolin-4(1H)-one + NADH + H+ + O2 -> 3-hydroxy-2-pentyl-4(1H)-quinolone + NAD+ + H2O [Ritzmann 2021]
KM in Microbulbifer sp. HZ11: 0.00071 mM for 2-heptylquinolin-4(1H)-one (pH 7.8, 30°C) [Ritzmann 2021]; 0.0975 mM for NADH (pH 7.8, 30°C) [Ritzmann 2021]
kcat in Microbulbifer sp. HZ11: 0.21 s-1 for 2-heptylquinolin-4(1H)-one (pH 7.8, 30°C) [Ritzmann 2021]; 0.3 s-1 for NADH (pH 7.8, 30°C) [Ritzmann 2021]
kcat/KM in Microbulbifer sp. HZ11: 3 mM-1 s-1 for NADH (pH 7.8, 30°C) [Ritzmann 2021]; 290 mM-1 s-1 for 2-heptylquinolin-4(1H)-one (pH 7.8, 30°C) [Ritzmann 2021]
Cloning in Microbulbifer sp. HZ11: expression in Escherichia coli [Ritzmann 2021]
Names used in Microbulbifer sp. HZ11: PqsH [Ritzmann 2021]

Protein in Mycobacteroides abscessus: aqdB (B1MFK1) [Ritzmann 2021]
Substrates and products in Mycobacteroides abscessus: 2-heptyl-1-hydroxyquinolin-4(1H)-one + NADH + H+ + O2 -> 2-heptyl-1,3-dihydroxy-4(1H)-quinolone + NAD+ + H2O [Ritzmann 2021]; 2-heptylquinolin-4(1H)-one + NADH + H+ + O2 -> 2-heptyl-3-hydroxy-4(1H)-quinolone + NAD+ + H2O (preferred substrate) [Ritzmann 2021]; 2-nonylquinolin-4(1H)-one + NADH + H+ + O2 -> 3-hydroxy-2-nonyl-4(1H)-quinolone + NAD+ + H2O [Ritzmann 2021]; 2-pentylquinolin-4(1H)-one + NADH + H+ + O2 -> 3-hydroxy-2-pentyl-4(1H)-quinolone + NAD+ + H2O [Ritzmann 2021]
Cloning in Mycobacteroides abscessus: expression in Escherichia coli [Ritzmann 2021]
Names used in Mycobacteroides abscessus: Aqm [Ritzmann 2021]

Protein in Staphylococcus aureus: A0A0H3KID8 [BRENDA reference 763978]
Substrates and products in Staphylococcus aureus: 2-heptyl-1-hydroxyquinolin-4(1H)-one + NADH + H+ + O2 -> 2-heptyl-1,3-dihydroxy-4(1H)-quinolone + NAD+ + H2O [BRENDA reference 763978]; 2-heptylquinolin-4(1H)-one + NADH + H+ + O2 -> 2-heptyl-3-hydroxy-4(1H)-quinolone + NAD+ + H2O [BRENDA reference 763978]; 2-nonylquinolin-4(1H)-one + NADH + H+ + O2 -> 3-hydroxy-2-nonyl-4(1H)-quinolone + NAD+ + H2O (preferred substrate) [BRENDA reference 763978]
Cloning in Staphylococcus aureus: expression in Escherichia coli [BRENDA reference 763978]
Names used in Staphylococcus aureus: Aqm [BRENDA reference 763978]

Protein in Mycobacteroides abscessus DSM 44196: aqdB (B1MFK1) [Ritzmann 2021]
Substrates and products in Mycobacteroides abscessus DSM 44196: 2-heptyl-1-hydroxyquinolin-4(1H)-one + NADH + H+ + O2 -> 2-heptyl-1,3-dihydroxy-4(1H)-quinolone + NAD+ + H2O [Ritzmann 2021]; 2-heptylquinolin-4(1H)-one + NADH + H+ + O2 -> 2-heptyl-3-hydroxy-4(1H)-quinolone + NAD+ + H2O (preferred substrate) [Ritzmann 2021]; 2-nonylquinolin-4(1H)-one + NADH + H+ + O2 -> 3-hydroxy-2-nonyl-4(1H)-quinolone + NAD+ + H2O [Ritzmann 2021]; 2-pentylquinolin-4(1H)-one + NADH + H+ + O2 -> 3-hydroxy-2-pentyl-4(1H)-quinolone + NAD+ + H2O [Ritzmann 2021]

Protein in Pseudomonas aeruginosa DSM 22644: pqsH (Q9I0Q0) [Ritzmann 2021]
Substrates and products in Pseudomonas aeruginosa DSM 22644: 2-heptyl-1-hydroxyquinolin-4(1H)-one one + NADH + H+ + O2 -> 2-heptyl-1,3-dihydroxy-4(1H)-quinolone + NAD+ + H2O [Ritzmann 2021]; 2-heptylquinolin-4(1H)-one + NADH + H+ + O2 -> 2-heptyl-3-hydroxy-4(1H)-quinolone + NAD+ + H2O (2-heptylquinolin-4(1H)-one and 2-nonylquinolin-4(1H)-one, preferred substrates) [Ritzmann 2021]; 2-nonylquinolin-4(1H)-one + NADH + H+ + O2 -> 3-hydroxy-2-nonyl-4(1H)-quinolone + NAD+ + H2O (2-heptylquinolin-4(1H)-one and 2-nonylquinolin-4(1H)-one, preferred substrates) [Ritzmann 2021]; 2-pentylquinolin-4(1H)-one + NADH + H+ + O2 -> 3-hydroxy-2-pentyl-4(1H)-quinolone + NAD+ + H2O [Ritzmann 2021]

Protein in Staphylococcus aureus Newman: A0A0H3KID8 [BRENDA reference 763978]
Substrates and products in Staphylococcus aureus Newman: 2-heptyl-1-hydroxyquinolin-4(1H)-one + NADH + H+ + O2 -> 2-heptyl-1,3-dihydroxy-4(1H)-quinolone + NAD+ + H2O [BRENDA reference 763978]; 2-heptylquinolin-4(1H)-one + NADH + H+ + O2 -> 2-heptyl-3-hydroxy-4(1H)-quinolone + NAD+ + H2O [BRENDA reference 763978]; 2-nonylquinolin-4(1H)-one + NADH + H+ + O2 -> 3-hydroxy-2-nonyl-4(1H)-quinolone + NAD+ + H2O (preferred substrate) [BRENDA reference 763978]

References:
[Choi 2011] Choi, Y.; Park, H.Y.; Park, S.J.; Park, S.J.; Kim, S.K.; Ha, C.; Im, S.J.; Lee, J.H. Growth phase-differential quorum sensing regulation of anthranilate metabolism in Pseudomonas aeruginosa (2011), Mol. Cells, 32, 57-65.
[Schertzer 2010] Schertzer, J.W., Brown, S.A.; Whiteley, M. Oxygen levels rapidly modulate Pseudomonas aeruginosa social behaviours via substrate limitation of PqsH (2010), Mol. Microbiol., 77, 1527-1538.
[Ritzmann 2021] Ritzmann, N.; Drees, S.; Fetznera, S. Signal synthase-type versus catabolic monooxygenases retracing 3-hydroxylation of 2-alkylquinolones and their N-oxides by Pseudomonas aeruginosa and other pulmonary pathogens (2021), Appl. Environ. Microbiol., 87, e02241 .
[BRENDA reference 763978] BRENDA reference 763978 
[Li 2020] Li, W.; Zeng, T.; Xie, X.; Shi, Q.; Li, C. Inhibition of the pqsABCDE and pqsH in the pqs quorum sensing system and related virulence factors of the Pseudomonas aeruginosa PAO1 strain by farnesol (2020), Int. Biodeter. Biodegrad., 151, 104956 .